Pathway figure: In the tumor microenvironment (TME), Toll‐like receptors (TLRs) play a dual role in cancer pathogenesis
Paper: Role of Toll‐Like Receptors in Myeloid Neoplasms: Focuses on the Molecular Mechanisms and Clinical Impact on Myelodysplastic Syndromes, Acute Myeloid Leukemia, and Chronic Myeloid Leukemia. Clarissa Brenda Alves Cavalcante, et al. APMIS. 2025 Sep 09;133(9). PMC12418060, F1

Caption: In the tumor microenvironment (TME), Toll‐like receptors (TLRs) play a dual role in cancer pathogenesis. (1) DAMPs released from necrotic tumor cells and PAMPs from the tumor‐associated microbiota. (2) Activate immune cells. These trigger signaling cascades, such as the MyD88‐dependent pathway, leading to the activation of transcription factors like NF‐κB. (3) In neoplastic conditions, the sustained activation of NF‐κB is a key mechanistic driver of tumorigenesis, as it promotes the transcription of genes involved in cell proliferation, survival (anti‐apoptosis), angiogenesis, and metastasis. (4) This highlights the therapeutic potential of modulating TLR activity. (5) TLR antagonists can block this chronic pro‐tumorigenic inflammation, while TLR agonists are used in immunomodulatory therapy to activate dendritic cells (DCs) and natural killer (NK) cells, promoting a robust antitumor cytotoxic T‐cell response
